Network: Mannose type O-glycan biosynthesis, POMT to POMK
KEGG network element N00627, Homo sapiens
Type: Reference

## Definition
Ser/Thr+Man-P-Dol -- POMT1/2 >> POMGNT2 >> B3GALNT2 >> POMK -> G13092

## Steps
1) Ser/Thr+Man-P-Dol ([Protein]-L-serine+Dolichyl phosphate D-mannose) is converted or moved to G13092 (Phospho-core M3) by POMT1/2 (POMT1+POMT2), then POMGNT2, then B3GALNT2, then POMK.

## Metabolites
[Protein]-L-serine (C02189)
Dolichyl phosphate D-mannose (G10617)
Phospho-core M3 (G13092)

## Genes
POMT1; protein O-mannosyltransferase 1 (GeneID 10585)
POMT2; protein O-mannosyltransferase 2 (GeneID 29954)
POMGNT2; protein O-linked mannose N-acetylglucosaminyltransferase 2 (beta 1,4-) (GeneID 84892)
B3GALNT2; beta-1,3-N-acetylgalactosaminyltransferase 2 (GeneID 148789)
POMK; protein-O-mannose kinase (GeneID 84197)

## Network maps
O-Glycan biosynthesis (nt06013)

## Pathways
Mannose type O-glycan biosynthesis (hsa00515)
